Text mining of the figure suggests these Homo sapiens genes: KEAP1, CUL3, GCLC, GCLM, PRDX1, TXNRD1, NQO1, MAF

Caption: Molecular mechanisms of the Keap1–Nrf2 pathway in stress response and cancer evolution []
Paper: On reactive oxygen species measurement in  living systems . LA Pavelescu. J Med Life. 2015;8(Spec Issue):38-42. PMC4564046, F1
Pathway figure: Molecular mechanisms of the Keap1–Nrf2 pathway in stress response and cancer evolution
